# Glycerophosphoglycerophosphoglycerols

SwissLipids class SLM:000508862.
Abbreviation: GPGPG
Parent class: Glycerophospholipids
Formula: C9H16O13P2R4
SMILES: OC(COP([O-])(=O)OC[C@@H](CO[*])O[*])COP([O-])(=O)OC[C@@H](CO[*])O[*]
ChEBI: CHEBI:76529
Subclasses: Cardiolipin; Monolysocardiolipins; Dilysocardiolipins
Lipid structures in the class: 1